(2,3,5,6-tetrafluoro-4-methoxymethylphenyl)methyl-2,2-dimethyl-3-(1-propenyl)cyclopropanecarboxylate
Rattus norvegicus, Comparative Toxicogenomics Database, MeSH C492600

(2,3,5,6-tetrafluoro-4-methoxymethylphenyl)methyl-2,2-dimethyl-3-(1-propenyl)cyclopropanecarboxylate affects the expression of mRNA:
- Acat2, Adh4, Akr7a3, Aldh1a1, Cd74, Cyp2b15, Cyp2b2, Cyp2c12, Dusp1, Ephx1, Gsta5, Hmgb1, Hspb1, Me1, Mt1a, UGT1A6, Ugt2b1 (PMID 19176366)

(2,3,5,6-tetrafluoro-4-methoxymethylphenyl)methyl-2,2-dimethyl-3-(1-propenyl)cyclopropanecarboxylate results in increased expression of mRNA:
- Cyp2b1 (PMID 19378387)

(2,3,5,6-tetrafluoro-4-methoxymethylphenyl)methyl-2,2-dimethyl-3-(1-propenyl)cyclopropanecarboxylate results in increased activity of protein:
- Nr1i3 (PMID 19176367)

Interactions in context:
- NR1I3 gene mutant form affects the susceptibility to (2,3,5,6-tetrafluoro-4-methoxymethylphenyl)methyl-2,2-dimethyl-3-(1-propenyl)cyclopropanecarboxylate (PMID 28520973)

Effects on cell and tissue processes:
- (2,3,5,6-tetrafluoro-4-methoxymethylphenyl)methyl-2,2-dimethyl-3-(1-propenyl)cyclopropanecarboxylate results in increased DNA synthesis involved in DNA replication, in Liver (PMID 28520973)
- [NR1I3 gene mutant form affects the susceptibility to (2,3,5,6-tetrafluoro-4-methoxymethylphenyl)methyl-2,2-dimethyl-3-(1-propenyl)cyclopropanecarboxylate] which results in decreased DNA synthesis involved in DNA replication, in Liver (PMID 28520973)
